Pathway figure: Therapeutic benefits of Salvia species: A focus on cancer and viral infection
Paper: Therapeutic benefits of Salvia species: A focus on cancer and viral infection. Chinonso Anthony Ezema, et al. Heliyon. 2022 Jan;8(1):e08763. PMC8819530, F1

Caption: Proposed mechanisms of anti-cancer activities of phytochemicals from Salvia spp. 1) Induction of plasma membrane permeabilization in cancer cells; 2) Reduction of anti-oxidant status of cancer cells and suppression of angiogenesis and metastasis markers; 3) Elevation of ROS in cancer cells; 4) Induction of MOMP; 5) Suppression of ATP production. Phytochemicals from Salvia spp induce plasma membrane permeabilization in cancer cells, leading to death by necrosis. They also elevate ROS production, leading to activation of p53, which induce cell cycle arrest and senescence via p21. P53 also induce the intrinsic apoptotic pathway via upregulation in expression of BH3-only molecules (e.g. PUMA and Noxa). BH3-only molecules elevate the levels of pro-apoptotic molecules (Bax and Bak) and depress the levels of anti-apoptotic molecules (Bcl-2). Induction of MOMP by Bax and/or Bak lead to release of cytochrome C, leading to apoptosis. Induction of MOMPS also leads to ATP depletion (suppression of ATP production), which can lead to death by necrosis. Salvia spp phytochemicals also suppress the levels of anti-oxidant molecules in cancer cells, allowing membrane lipids' peroxidation (which can also activate p53 to bring about cell death). Salvia spp phytochemicals also suppress angiogenesis and metastasis markers. Abbreviations: ROS = Reactive oxygen species; MOMP = Mitochondrial outer membrane permeabilization; ATP = Adenosine triphosphate; CDK 1 = Cyclin-dependent kinase-1; APAF-1 = Apoptosis protein activating factor-1; Bax = Bcl-2-associated X protein; Bak = Bcl-2 homologous antagonist/killer; BH-3 = Bcl-2 homology 3; PUMA = p53 upregulated modulator of apoptosis.
